JP8 aviation fuel (part 2 of 2)
Rattus norvegicus, Comparative Toxicogenomics Database, MeSH C098607

- Phf3, Phf8, Phip, Phka2, Phkb, Phldb2, Phox2b, Phtf1, Phtf2, Phyh, Pibf1, Picalm, Pid1, Piezo2, Pif1, Pigk, Pigm, Pign, Pigu, Pik3ap1, Pik3c2g, Pik3c3, Pik3cb, Pik3cg, Pik3r1, Pik3r4, Pikfyve, Pim1, Pip4k2a, Pip4k2c, Pip5k1b, Pira12, Pitpna, Pitpnb, Pitpnc1, Pitpnm2, Pkd1l1, Pkd1l2, Pkd2l1, Pkhd1, Pkhd1l1, Pkia, Pkib, Pknox1, Pknox2, Pkp1, Pkp4, Pla1a, Pla2g4a, Pla2g4c, Pla2g4d, Plag1, Plb1, Plbd1, Plcb1, Plcb4, Plce1, Plcg2, Plch1, Plch2, Plcl1, Plcl2, Plcxd2, Plcxd3, Plcz1, Pld1, Pld5, Plekha3, Plekha5, Plekhd1, Plekhg1, Plekhg3, Plekhg5, Plekhh2, Plekhm3, Plekho2, Plet1, Plod2, Plpp1, Plpp4, Plpp7, Plppr1, Plppr4, Plppr5, Pls3, Plscr2, Plscr4, Pltp, Plxdc2, Plxna2, Plxnc1, Pmfbp1, Pmp22, Pms1, Pnisr, Pnkd, Pnma8b, Pnp, Pnpla1, Pnpla6, Pnpla8, Poc1b, Podxl, Poldip3, Polk, Poln, Polr1d, Polr2m, Polr3b, Polr3d-ps1, Pop1, Por, Postn, Pot1, Pot1b, Potec, Potefam1l1, Poteg, Pou2af1, Pou2f1, Pou6f1, Pou6f2, Ppa2, Ppara, Ppcdc, Ppef2, Ppfia2, Ppfia4, Ppfibp2, Ppil1, Ppip5k2, Ppm1e, Ppm1h, Ppm1l, Ppp1cb, Ppp1r12a, Ppp1r12b, Ppp1r14c, Ppp1r16b, Ppp1r1c, Ppp1r2, Ppp1r21, Ppp1r3a, Ppp1r3b, Ppp1r3c, Ppp1r7, Ppp1r9a, Ppp2r2b, Ppp2r3a, Ppp2r5a (PMID 35440735)
- Ppp2r5e, Ppp3ca, Ppp4r4, Prag1, Pramef20-ps2, Pramef20-ps3, Pramef27, Pramel38, Prdm1, Prdm11, Prdm16, Prdm2, Prdm5, Prdm6, Prelid1-ps7, Prelid2, Prep, Prex1, Prex2, Prf1, Prickle1, Prickle2, Prim2, Prima1, Prkaa1, Prkag2, Prkar2a, Prkar2b, Prkca, Prkcb, Prkce, Prkch, Prkci, Prkcq, Prkcz, Prkd1, Prkd3, Prkdc, Prkg1, Prkg2, Prkn, Prkx, Prl3a1, Prl3d4, Prl5a1, Prl6a1, Prl7d1, Prl8a5, Prmt3, Prmt6, Procr, Prokr2, Prom1, Prorp, Pros1, Proser1, Prp2l1, Prpf38b, Prpf4b, Prph2, Prps1l1, Prr14l, Prr15, Prr16, Prr20e, Prb3, Prr4, Prr5, Prr5l, Prrc1, Prrc2b, Prrc2c, Prrx1, Prss22, Prss30, Prss34, Prss40, Prtfdc1, Prtg, Prune2, Prxl2a, Prxl2c, Psd3, Psd4, Psgb1, Psma5, Psma8, Psmb1, Psmc1, Psmc6-ps2, Psmd1, Psmd11, Psmd5, Psmf1, Pspc1, Pstpip1, Psx1, Ptafr, Ptar1, Ptbp2, Ptch1, Ptchd4, Ptcra, Ptdss1, Ptger2, Ptger4, Ptges3l1, Ptgr2-ps1, Pth1r, Ptk7, Ptp4a2, Ptp4a2l1, Ptpdc1, Ptpn1, Ptpn13, Ptpn14, Ptpn18, Ptpn20, Ptpn22, Ptpn4, Ptpn5, Ptprc, Ptprd, Ptpre, Ptprg, Ptprh, Ptprj, Ptprk, Ptprm, Ptprn2, Ptpro, Ptprq, Ptprr, Ptprs, Ptprt, Ptpru, Pum2, Pum3, Pvt1, Pwwp2b, Pxdc1, Pxk, Pxn, Pxylp1, Pygb, Pygl, Pym1, Pyroxd2, Qpct, Qrfprl (PMID 35440735)
- Qrsl1, R3hcc1l, R3hdm2, Rab10, Rab11fip3, Rab21, Rab27b, Rab28, Rab30, Rab33b, Rab37, Rab38, Rab3b, Rab3c, Rab3gap1, Rab3ip, Rab6b, Rab7b, Rabgap1l, Rabif, Rac1, Rac2, Rad18, Rad21, Rad23b, Rad50, Rad51b, Rai1, Rai14, Rala, Ralgapa1, Ralgapa2, Rgl3, Ralgps1, Ralgps2, Ralyl, Ranbp17, Ranbp3l, Ranbp9, Rangrf-ps4, Rap1gap2, Rap1gds1, Rapgef4, Rapgef5, Raph1, Rarb, Rarres1, Rasa1, Rasa2, Rasa3, Rasal1, Rasal2, Rasgef1a, Rasgef1b, Rasgef1c, Rasgrf1, Rasgrp3, Rassf3, Rassf6, Rassf8, Rbbp6, Rbfox1, Rbfox3, Rbm19, Rbm20, Rbm25, Rbm26, Rbm27, Rbm28, Rbm34, Rbm45, Rbm47, Rbms1, Rbms2, Rbms3, Rbmx, Rbp2, Rbpms, Rc3h2, Rcan1, Rcan2, Rcan3, Rcl1, Rcor1, Rcor3, Rcsd1, Rdh13, Rec114, Reep1, Reep3, Reg1a, Reln, Reps1, Rere, Rerg, Resp18, Rest, Rev1, Rev3l, Rexo2, Rffl, Rfpl4b, Rftn1, Rfx3, Rfx6, Rfx7, Rfx8, RGD1560775, RGD1563412, Rgmb, Rgs12, Rgs2, Rgs20, Rgs22, Rgs3, Rgs5, Rgs6, Rgs7, Rgs7bp, Rgs9, Rhag, Rhbdd1, Rhbdl3, Rhoal1, Rhobtb1, Rhoj, Rhoq, Rhpn2, Ribc2, Rilpl1, Rimbp2, Rims1, Rims2, Rims3, Rin2, Rin3, Ripk1, Ripor2, Ripor3, Ripply3, Rit2, Rmdn2, Rnase2, Rnase3, Rnf103, Rnf128, Rnf13, Rnf139, Rnf144a, Rnf144b (PMID 35440735)
- Rnf146, Rnf150, Rnf157, Rnf17, Rnf180, Rnf182, Rnf213, Rnf216, Rnf217, Rnf220, Rnf32, Rnf34, Rnf38, Rnf43, Rnf6, Rnf7, Rnft2, Rngtt, Rnls, Robo1, Robo2, Robo3, Ropn1, Ror1, Ror2, Rorb, Ros1, Rp2, Rpap2, Rpap3, Rpe65, Rpgrip1l, Rph3a, Rph3al, Rpl17-ps1, Rpl26-ps3, Rpl27a-ps14, Rpl27-ps1, Rpl29-ps2, Rpl30l1, Rpl30-ps7, Rpl31l15, Rpl35-ps10, Rpl36al1, Rpl38, Rpl5-ps10, Rpl5-ps12, Rpl5-ps4, Rpl6, Rpl6-ps1, Rpl7l1-ps2, Rpl7l3, Rpl8, Rpl9-ps20, Rpl9-ps26, Rprml, Rps10l1, Rps11-ps13, Rps14, Rps15a, Rps15al1, Rps15al4, Rps16-ps2, Rps16-ps6, Rps19l1, Rps20l1, Rps23, Rps23-ps10, Rps24-ps18, Rps27a-ps13, Rps27a-ps15, Rps27a-ps16, Rps27a-ps2, Rps27a-ps29, Rps27a-ps30, Rps2-ps36, Rps3a, Rps6ka1, Rps6ka2, Rps6ka5, Rps6kb1, Rps6kc1, Rps9l1, Rpsa-ps19, Rptor, Rragc, Rreb1, Rrm2b, Rrp12, Rrp15, Rsbn1l, Rsph14, Rsph3, Rspo2, Rspo3, Rsrc1, Rsu1, RT1-Ba, RT1-DMb, RT1-M1-5, Rtkn2, Rtl4, Rtl6, Rtn1, Rtp2, Rttn, Rufy1, Rundc3b, Runx1, Runx1t1, Runx2, Runx3, Rusc2, Rxfp1, Rxfp2, Rxylt1, Ryk, Ryr1, Ryr2, Ryr3, S100a11l1, S100z, S1pr1, S1pr2, Sacs, Sall4, Samd12, Samd4a, Samd5, Samsn1, Samtor, Sap130, Sapcd2, Sarnp, Sash1, Satb1, Satb2, Sbf2, Sbno1, Sbspon, Scaf11, Scamp1, Scap, Scaper, Scara5, Scarb1, Scarb2, Scd, Scd2, Scel (PMID 35440735)
- Scfd2, Scg3, Scgb1d2, Schip1, Sclt1, Scmh1, Scml2, Scml4, Scn10a, Scn11a, Scn1a, Scn2a, Scn3a, Scn4a, Scn5a, Scn7a, Scn8a, Scnn1b, Scnn1g, Scoc, Scp2, Scp2-ps1, Sctr, Scube1, Scube2, Scyl2, Sdad1, Sdc1, Sdc2, Sdcbp2, Sdhaf3, Sdk1, Sdk2, Sdr42e1, Sec14l1, Sec14l5, Sec16b, Sec22a, Sec23a, Sec24d, Sec61g-ps8, Secisbp2l, Sectm1a, Seh1l, Sel1l2, Selenoi, Sema3a, Sema3c, Sema3g, Sema4d, Sema5a, Sema5b, Sema6a, Sema6d, Senp1, Senp2, Senp6, Senp7, Sepsecs, Serbp1, Sergef, Serinc2, Serp2, Serpina3m, Serpina7, Serpina9, Serpinb13, Serpinb3, Serpinb6b, Serpinb6el1, Serpinb8, Serpinb9b, Serpinb9d, Serpine2, Serpine3, Serpinf1, Sertad2, Sertm1, Sesn1, Sestd1, Setbp1, Setd2, Setsip, Sez6, Sez6l, Sfmbt1, Sfmbt2, Sfrp1, Sfxn5, Sgcd, Sgce, Sgcz, Sgk1, Sgms1, Sgpp2, Sgsm1, Sh2d2a, Sh2d4b, Sh3bgr, Sh3bgrl, Sh3bp2, Sh3bp5, Sh3d19, Sh3gl3, Sh3glb1, Sh3rf1, Sh3rf2, Sh3rf3, Sh3tc1, Sh3tc2, Sh3yl1, Shank1, Shank2, Shank3, Shb, Shc2, Shc3, Shcbp1l, Shisa2, Shisa6, Shisa9, Shisal1, Shisal2a, Shld2, Shoc2, Shq1, Shroom2, Shroom3, Shtn1, Siah3, Sidt1, Siglec1, Siglec15, Siglech, Sil1, Sim1, Sim2, Sin3a, Sinhcaf, Sipa1l3, Skap1, Ski, Skic3, Skor2, Skp2, Slain1, Slain2, Slamf8, Slc10a2, Slc10a7 (PMID 35440735)
- Slc11a2, Slc12a1, Slc12a2, Slc12a8, Slc13a1, Slc13a2, Slc13a3, Slc13a5, Slc14a1, Slc14a2, Slc15a1, Slc15a5, Slc16a10, Slc16a2, Slc16a7, Slc16a9, Slc17a5, Slc17a8, Slc18a2, Slc18b1, Slc1a1, Slc1a3, Slc1a4, Slc1a7, Slc22a12, Slc22a13, Slc22a14, Slc22a23, Slc22a19, Slc22a25, Slc22a5, Slc24a2, Slc24a3, Slc24a4, Slc25a13, Slc25a15, Slc25a17, Slc25a21, Slc25a24, Slc25a27, Slc25a3, Slc25a37, Slc25a40, Slc25a48, Slc26a3, Slc26a4, Slc26a5, Slc26a7, Slc28a1, Slc28a2, Slc28a3, Slc29a3, Slc2a12, Slc2a13, Slc2a2, Slc2a3, Slc2a8, Slc30a10, Slc30a7, Slc30a9, Slc35c1, Slc35f1, Slc35f2, Slc35f3, Slc35f4, Slc35f5, Slc37a1, Slc37a2, Slc38a1, Slc38a10, Slc38a11, Slc38a2, Slc38a9, Slc39a10, Slc39a11, Slc39a8, Slc39a9, Slc41a2, Slc41a3, Slc43a1, Slc44a1, Slc44a5, Slc45a1, Slc45a2, Slc45a3, Slc4a1, Slc4a10, Slc4a4, Slc4a5, Slc4a7, Slc5a1l1, Slc5a4, Slc5a4b, Slc5a7, Slc5a8, Slc6a11, Slc6a13, Slc6a15, Slc6a20b, Slc7a1, Slc7a10, Slc7a13, Slc7a2, Slc7a8, Slc8a1, Slc8a3, Slc9a1, Slc9a2, Slc9a4, Slc9b1, Slc9c2, Slco1a1, Slco1a8, Slco1c1, Slco2b1, Slco3a1, Slco4c1, Slco5a1, Slco6b1, Slco6d1, Slf1, Slfn3, Slit1, Slit2, Slit3, Slitrk3, Slitrk6, Slk, Sln, Slpi-ps1, Slpi-ps2, Sltm, Slx4ip, Smad1, Smad3, Smad4, Smad6, Smad9, Smarca2, Smarca4, Smarcal1, Smarcc1, Smc3, Smc5, Smc6, Smchd1, Smco2, Smco4, Smg1, Smg7, Smim13 (PMID 35440735)
- Smim17, Smim20, Smim23, Smkr1-ps1, Smo, Smoc1, Smok, Smok2a, Smok2al1, Smokl1, Smokwl3, Smpd3, Smtn, Smurf1, Smurf2, Smyd1, Smyd2, Smyd3, Snap23, Snap91, Snca, Sncaip, Snd1, Snrk, Snrnp48, Snrpf, Sntb1, Sntb2, Sntg1, Sntg2, Sntn, Snx10, Snx11, Snx13, Snx18, Snx2, Snx24, Snx25, Snx27, Snx29, Snx3, Snx30, Snx31, Snx7, Snx9, Sobp, Socs1, Socs2, Sod2, Son, Sorbs1, Sorbs2, Sorcs1, Sorcs2, Sorcs3, Sorl1, Sostdc1, Sox5, Sox6, Sox7, Sp100, Sp4, Sp6, Sp8, Spaca1, Spaca3, Spag1, Spag11a, Spag16, Spag17, Spag6, Spag9, Spart, Spata1, Spata16, Spata17, Spata19, Spata21, Spata31f1, Spata45-ps1, Spata6, Spata9, Spdef, Spdl1, Specc1, Spef2, Spen, Spesp1, Spidr, Spin1, Spin4, Spink4, Spink7, Spink9, Spint1, Spint2, Spire1, Spmap2, Spmip7, Spns2, Spo11, Spocd1, Spock1, Spock2, Spock3, Spon1, Spopl, Sppl3, Spred2, Spry1, Spry2, Spry3, Spryd7, Spsb4, Spta1, Sptan1, Sptb, Sptbn1, Sptbn4, Sptlc2, Sptlc3, Sptssa, Spz1, Sqor, Srbd1, Src, Srcin1, Srd5a3, Srek1, Srfbp1, Srgap1, Srgap3, Srl, Srpk2, Srrm1, Srrm2, Srrm3, Srrm4, Srsf3, SRSF8, Ss18, Ssbp2, Ssbp3, Ssc4d, Ssh1, Ssh2, Ssr3, Sstr1, Ssx2ip, St18 (PMID 35440735)
- St3gal1, St3gal3, St3gal5, St3gal6, St6galnac2, St6galnac3, St6galnac5, St7, St7l, St8sia1, St8sia5, St8sia6, Stab2, Stag1, Stag2, Stag3, Stambp, Stambpl1, Stard13, Stard4, Stard6, Stat1, Stat4, Stau2, Stc2, Steap1, Steap3, Steap4, Stfa2l1, Stfa3, Stk10, Stk11, Stk24, Stk3, Stk31, Stk32c, Stk33, Stk39, Stk4, Stmn2, Stmn4, Ston1, Ston2, Stox1, Stox2, Stpg1, Stpg2, Stra8, Strn, Strn3, Stt3b, Stx11, Stx16, Stx17, Stx2, Stx7, Stxbp1, Stxbp3, Stxbp4, Stxbp5, Stxbp5l, Stxbp6, Styxl2, Suco, Suds3, Sugct, Sugp1, Sulf2, Sult1c2, Sult1c2a, Sult2b1, Sult6b2, Sumf1, Sumo4, Supt16h, Supt3h, Supv3l1, Susd1, Susd4, Susd5, Susd6, Sv2b, Sv2c, Sval1, Svep1, Svopl, Svs1, Swap70, Sycp1, Sycp2l, Syde2, Syk, Syn3, Syndig1, Syne1, Syne2, Syne3, Synj1, Synpo2, Synrg, Syt1, Syt14, Syt2, Syt6, Syt7, Syt9, Sytl3, Sytl5, T2, Taar7d, Taar7i-ps, Taar8c, Taar9, Tacc1, Tacc2, Tacr1, Tacr3, Taf1a, Taf1b, Taf2, Taf3, Tafa1, Tafa2, Tafa4, Tafa5, Tagap, Tanc1, Tanc2, Tango6, Tank, Taok1, Taok3, Tarbp1, Tars1, Tars3, Tas2r118, Tas2r125, Tas2r126, Tas2r134, Tasp1, Tat, Tbc1d15, Tbc1d19, Tbc1d21, Tbc1d24, Tbc1d30, Tbc1d32, Tbc1d4, Tbc1d5, Tbc1d8 (PMID 35440735)
- Tbc1d8b, Tbc1d9, Tbcd, Tbck, Tbx18, Tbx20, Tbx21, Tbx3, Tbx5, Tbxas1, Tc2n, Tcaf1, Tcea3, Tcerg1, Tcerg1l, Tcf12, Tcf21, Tcf4, Tcf7, Tcf7l1, Tcf7l2, Tcof1, Tcp11l1, Tcp1-ps1, Drc5, Tdg-ps1, Tdpoz2l5, Tdrd1, Tdrd5, Tdrd9, Tdrp, Tead1, Tead4, Tec, Tecrl, Tecrl2, Tecta, Tek, Tekt1, Tektl1, Tenm1, Tenm2, Tenm3, Tenm4, Tent2, Tent4b, Tep1, Tesc, Tet2, Tex11, Tex14, Tex15, Tex2, Tex29, Tfap2a, Tfap2d, Tfcp2l1, Tfec, Tff2, Tfpi, Tfrc, Tg, Tgfa, Tgfb2, Tgfbi, Tgfbr3, Tgfbrap1, Tgm5, Thada, Themis, Thoc2, Thrap3, Thrb, Thsd4, Thsd7a, Thsd7b, Thumpd2, Tiam1, Tiam2, Tigar, Tigit, Timp2, Tinagl1, Tjp1, Tjp2, Tktl2, Tle4, Tlk1, Tln2, Tlr8, Tlx1, Tm2d1, Tm4sf5, Tm6sf1, Tm9sf3, Tmc1, Tmc2, Tmc5, Tmc7, Tmcc1, Tmcc2, Tmcc3, Tmco5a, Tmed10, Tmeff2, Tmem106b, Tmem108, Tmem117, Tmem121b, Tmem128, Tmem132b, Tmem132c, Tmem132d, Tmem135, Tmem150c, Tmem156, Tmem161b, Tmem163, Tmem165, Tmem168, Tmem17, Tmem174, Tmem176b, Tmem178a, Tmem178b, Tmem181, Tmem183a-ps1, Tmem19, Tmem192, Tmem200a, Tmem200c, Tmem220, Tmem232, Tmem233, Tmem242, Tmem247, Tmem252, Tmem255a, Tmem255b, Tmem258b, Tmem26, Tmem260, Tmem273, Cdc50b, Tmem41b, Tmem45b, Tmem47, Tmem52, Tmem63a, Tmem64 (PMID 35440735)
- Tmem65, Tmem67, Tmlhe, Tmod1, Tmod2, Tmod3, Tmpo, Tmprss11a, Tmprss11d, Tmprss11g, Tmprss13, Tmprss15, Tmprss3, Tmprss4, Tmprss5, Tmprss7, Tmsb10, Tmt1a, Tmtc2, Tnfaip6, Tnfaip8, Tnfaip8l3, Tnfrsf11a, Tnfrsf19, Tnfrsf8, Tnfrsf9, Tnfsf11, Tnfsf13b, Tnik, Tnip1, Tnip3, Tnk2, Tnks, Tnni3k, Tnpo1, Tnpo3, Tnrc6a, Tnrc6b, Tns1, Tns3, Tns4, Togaram1, Togaram2, Tomm20l2, Top1mt, Tox, Tox2, Tox3, Tp53bp1, Tp53bp2, Tp53i3, Tp63, Tp73, Tpd52, Tpd52l1, Tpd52l3, Tpgs2, Tph2, Tpk1, Tpm1, Tpm3, Tpo, Tpr, Tprg1, Tpst1, Tpt1l1, Tpt1-ps2, Tpt1-ps4, Tpt1-ps8, Tpte2, Tra2b, Trabd2b, Traf1, Ift54, Traf3ip2, Traf3ip3, Trak1, Tram2, Trank1, Trappc2b, Trappc2ll1, Trappc9, Trat1, Trdn, Treml4, Trerf1, Trh, Trhde, Trim13, Trim24, Trim25, Trim29, Trim35, Trim36, Trim42, Trim52, Trim55, Trim58, Trim66, Trim69, Trio, Trip4, Trit1, Trmt44, Trnaa-ugc, Trpc1, Trpc3, Trpc4, Trpc4ap, Trpc5, Trpc6, Trpc7, Trpm1, Trpm2, Trpm3, Trpm7, Trpm8, Trps1, Trpv1, Trub1, Tsc22d1, Tsga10, Tsga10ip, Tsga13, Tshz1, Tshz2, Tslp, Tsn, Tspan12, Tspan14, Tspan15, Tspan17, Tspan18, Tspan32, Tspan5, Ttbk1, Ttc14, Ttc17, Ttc23, Ttc23l, Ttc27, Ttc28, Ttc29, Ttc3, Ttc39a, Ttc39c, Ttc6, Ttc7b, Ttc9, Ttk (PMID 35440735)
- Ttll1, Ttll11, Ttll5, Ttll7, Ttn, Ttyh2, Tuba1a-ps2, Tuba1c, Tuba8, Tubg1, Tubgcp4, Tulp4, Tusc3, Tut7, Tvp23a, Twist1, Txk, Txlnb, Txn1, Txndc12, Txndc16, Tyw1, Tyw3, U2surp, Uaca, Uap1, Ubac2, Ubash3a, Ubash3b, Ubc, Ube2cl1, Ube2d1, Ube2e1, Ube2e2, Ube2f, Ube2g1, Ube2h, Ube2u, Ube2v2, Ube3a, Ubp1, Ubqln1, Ubr1, Ubr4, Ubr5, Ubxn2b, Ubxn8, Uck2, Ucn3, Ufl1, Ugcg, Uggt2, Ugt2a1, Ugt2b7, Uhmk1l1, Uhrf2, Ulk4, Umodl1, Unc13a, Unc13c, Unc5c, Unc5d, Unc79, Unk, Upb1, Upf3b, Upk1b, Upk2, Upk3a, Upk3bl1, Uprt, Uqcc1-ps1, Uqcrb, Urb1, Uri1, Ush1c, Ush2a, Usp10, Usp13, Usp18, Usp20, Usp25, Usp32, Usp34, Usp43, Usp48, Usp53, Usp6nl, Usp7, Usp9y, Ust, Slc22a28, Slc22a30, Utp18, Utp25, Utrn, Uvrag, Uvssa, Vamp7, Vat1l, Vav2, Vav3, Vbp1, Vcan, Vcl, Vdac1-ps3, Vdr, Vegfa, Vegfc, Veph1, Vgll1, Vgll2, Vgll4, Vim, Virma, Vit, Vom1r108, Vom1r15, Vom1r23, Vom1r35, Vom1r43, Vom1r47, Vom1r51, Vom1r60, Vom1r61, Vom1r65, Vom1r7, Vom1r73, Vom1r76, Vom1r83, Vom1r85, Vom1r87, Vom1r88, Vom1r93, Vom1r95, Vom1r-ps104, Vom1r-ps14, Vom1r-ps31, Vom1r-ps38, Vom1r-ps5, Vom1r-ps54, Vom1r-ps67, Vom1r-ps77, Vom1r-ps93, Vom2r10, Vom2r12, Vom2r23, Vom2r26, Vom2r27, Vom2r30 (PMID 35440735)
- Vom2r31, Vom2r36, Vom2r4, Vom2r40, Vom2r47, Vom2r48, Vom2r49, Vom2r50, Vom2r51, Vom2r52, Vom2r54, Vom2r55, Vom2r56, Vom2r57, Vom2r60, Vom2r64, Vom2r66, Vom2r69, Vom2r75, Vom2r77, Vom2r79, Vom2r80, Vom2r9, Vom2r-ps100, Vom2r-ps115, Vom2r-ps116, Vom2r-ps141, Vom2r-ps15, Vom2r-ps32, Vom2r-ps41, Vom2r-ps5, Vom2r-ps76, Vom2r-ps84, Vom2r-ps85, Vps13a, Vps13b, Vps13c, Vps13d, Vps26a, Vps37a, Vps4b, Vps54, Vps54-ps1, Vps8, Vrk2, Vsig10, Vsig8, Vstm2a, Vstm4, Vsx2, Vtcn1, Vti1a, Vwa2, Vwa3b, Vwa8, Vwc2l, Vwde, Wapl, Wars2, Wasf1, Wasf2, Wasf3, Washc4, Wasl, Wbp1l, Wbp2nl, Wdfy1, Wdfy2, Wdfy3, Wdfy4, Wdpcp, Wdr11, Wdr17, Wdr20, Wdr25, Wdr27, Wdr41, Wdr43, Wdr47, Wdr49, Wdr59, Wdr64, Wdr7, Wdr70, Wdr72, Wdr76, Wdr88, Wdr91, Wdr95, Wee2, Whr1, Wif1, Wipf1, Wipf2, Wipf3, Wipi1, Wiz, Wls, Wnk1, Wnk2, Wnt16, Wnt2, Wnt4, Wnt5a, Wnt5b, Wnt7b, Wnt8a, Wnt8b, Wnt9b, Wrn, Wscd2, Wt1, Wtap, Wwc1, Wwc2, Wwox, Wwp1, Wwp2, Wwtr1, Xcl1, Xdh, Xirp2, Xkr4, Xkr5, Xkr6, Xlr3a, Xpnpep1, Xpo4, Xpo7, Xpr1, Xrcc1, Xrcc2, Xrcc4, Xrn2, Xxylt1, Xylt1, Yeats2, Yes1, Yipf1, Yipf6, Ypel2, Ythdc1, Ythdc2, Ythdf3, Ywhae, Ywhaz, Zan, Zbbx, Zbp1, Zbtb16 (PMID 35440735)
- Zbtb20, Zbtb38, Zbtb40, Zbtb44, Zbtb46, Zbtb7c, Zc2hc1b, Zc3h12d, Zc3h13, Zc3h15l1, Zc3h3, Zc3h4, Zc3h6, Zcchc17, Zcchc24, Zcrb1, Zcwpw2, Zdbf2, Zdhhc11, Zdhhc14, Zdhhc17, Zdhhc2, Zdhhc20, Zdhhc25, Zdhhc5, Zdhhc7, Zeb2, Zfand3, Zfat, Zfhx2, Zfhx3, Zfhx4, Zfp1, Zfp13, Zfp133, Zfp184, Zfp185, Zfp217, Zfp236, Zfp260, Zfp277, Zfp280b, Zfp280d, Zfp282, Zfp292, Zfp326, Zfp330, Zfp335, Zfp341, Zfp365, Zfp385b, Zfp385d, Zfp39, Zfp407, Zfp41, Zfp42, Zfp423, Zfp449, Zfp469, Zfp51, Zfp516, Zfp518a, Zfp52, Zfp521, Zfp532, Zfp536, Zfp563, Zfp59, Zfp608, Zfp609, Zfp61, Zfp618, Zfp629, Zfp638, Zfp64, Zfp644, Zfp648, Zfp663, Zfp697, Zfp704, Zfp758, Zfp804a, Zfp804b, Zfp819, Zfp827, Zfp831, Zfp9, Zfp958, Zfpm2, Zfr, Zfx, Zfyve16, Zfyve9, Zg16b, Zhx2, Zhx3, Zim1, Zmat3, Zmiz1, Zmynd8, Znf354b, Znrf3, Zp3r, Zpbp, Zpld1, Zscan12, Zscan2, Zscan25, Zscan4f, Zswim5, Zswim6 (PMID 35440735)
- Adgrv1, Anks1a, Dis3l2, Gabrb1, Hlcs, Klhdc3, Mea1, Mycbp2, Nav1, Ppp2r5d, Slc39a12, Slc9a9, Sncb, Suclg2, Zmat4 (PMID 32905848)

JP8 aviation fuel results in decreased methylation of gene:
- Abi3bp, Acot1, Actr1b, Adgrl3, Akt2, Als2, Ankfn1, Ankrd27, Ankrd44, Anks1b, Anxa3, Ap2a2, Ap3s1, Apba1, Apc, Arhgap15, Atg2b, Bdkrb1, Bet1, Bltp3a, Bmp1, C5h1orf87, Cacna2d1, Camsap1, Capn13, Capn15, Cask, Casr, Ccdc172, Ccdc38, Ccn1, Cd274, Cdc40, Cdh13, Cdkal1, Cfhr2, Chic1, Clstn1, Clvs2, Cndp2, Cnnm1, Cnot10, Cnr2, Cntn5, Cntnap5b, Cog5, Col13a1, Cox5b, Cplx2, Cpsf2, Crb1, Crtap, Crtc3, Cul3, Dab2ip, Ddb1, Ddost, Dgkq, Dhx35, Disp1, Dmgdh, Dmxl2, Dner, Dock3, Dusp22, Efcab6, Eif2ak3, Eif2b2, Enpp1, Epb41, Epb41l3, Ephb2, Epm2a, Ero1b, Faap100, Fam13c, Fam81a, Fblim1, Fbn2, Fscn1, Fscn2, Fuca1, Gab1, Galnt13, Galnt2, Galnt9, Gpc6, Gpr137b, Gpr155, Gramd1b, Greb1l, Gria4, Grin1, Gtf2h5, Gtf2ird1, Heatr6, Hectd1, Hs3st3b1, Htr6, IGHM, Il13ra1, Jmy, Kank1, Kcnh8, Kcnip1, Kcnmb2, Kiaa1755, Klf12, Klf7, Large1, Ly6cl1, Lyrm4, Macf1, Magi1, Malrd1, Maml2, Map3k10, Marchf2, Marchf6, Marco, Mast4, Mbnl1, Mcph1, Mcu, Med12l, Mgam, Mgat5, Mink1, Mlh3, Mnd1, Mpp4, Mrps24, Mrps27, Msh3, Msi2, Myo18b, Nceh1, Ncor2, Ncstn, Negr1, Nherf1, Nhlh1, Nkd1, Nms, Nop58, Npl, Nrxn3, Ntng1, Ntpcr, Or6c2 (PMID 32905848)
- Or7e171, Oscar, Otulinl, Pbx3, Pcca, Pcdh1, Pdgfd, Peli1, Pex5l, Pgm1, Pink1, Pla2g4a, Plxdc2, Pm20d2, Pms1, Ppil4, Ppp1r3g, Ppp3ca, Prkcb, Prl3d1, Proser1, Ptx3, Pvalb, Rab11b, Rab37, Rab40b, Rac1, Ralyl, Rap1gap, Rapgef4, Rcan2, Rere, RGD1564712, Rgs17, Rgs9bp, Rims1, Rnf220, Rpl30l1, Rps19bp1, Rrp15, Rsph1, Rtn4rl1, Saxo5, Scimp, Scn10a, Scrn3, Sdcbp2, Senp7, Sh2d1b2, Sh3gl2, Shc3, Shld1, Slc24a2, Slc2a7, Slc35f3, Slc5a8, Slc6a6, Slco3a1, Snord70, Socs5, Spats2l, Srrm3, Stx8, Sv2c, Syn3, Taf11, Tafa5, Tas2r135, Tbc1d22a, Tgfbr3, Tmcc2, Tmem132d, Tmem175, Tmem200b, Tmem45a2, Tmem53, Tmem82, Tnik, Tnn, Tpx2, Trim28, Trip12, Trip13, Trpa1, Trpc6, Ttbk2, Ttc29, Ttc3, Ttc9b, U1, Ubash3a, Ulk2, Umodl1, Unc5c, Utrn, Vat1l, Vav3, Veph1, Vps4a, Vti1a, Vwce, Wasf1, Wdr37, Xylt1, Zbbx, Zbtb45, Zfp185, Zfp407, Zfp704, Znrf1, Zpld1 (PMID 32905848)

JP8 aviation fuel results in increased methylation of gene:
- Aasdhppt, Adgrg7, Aggf1, Ahrr, Akap12, Akr1a1, Aldh9a1, Aldoc, Angptl4, Ank3, Apbb1, Arhgap20, Asap2, Astn2, Atg10, Atp10b, Atp1a1, Atrn, Batf2, Bbs2, Bcar3, Bmp2k, Bola3, Btnl8, Camk2g, Camlg, Camta1, Ca10, Caskin2, Ccdc106, Ccdc12, Cd52, Cdc5l, Cdk2ap1, Cecr2, Cep112, Cfap44, Cfhr1, Chka, Chmp1b2, Cntn3, Coq8b, Cotl1, Cpped1, Crybg2, Ddx21, Ddx46, Ddx50, Dhdds, Dkk2, Dnpep, Dsg1, Dusp1, Eif4g3, Entrep2, Epn1, Ercc2, Ern1, Fam170a, Fam186b, Fgf5, Fgfr1, Fsd1, Fstl4, Gabra2, Galntl5, Gins4, Gnb4, Gstp1, Gtpbp10, Hbb-b1, Hecw1, Icam2, Ifih1, Igsf5, Il1rapl2, Itpkc, Jakmip2, Kcna7, Kcnj12, Kdm7a, Kif13a, Kif26b, Krt25, Krt26, Lama2, Lcn5, Lcn8, Letm2, Llgl2, Lpar3, Lrig3, Lsm3, Magea4, Mapk13, Mcf2l, Mgat5b, Mgst3, Mir343, Mir598, Mob1a, Mob2, Mrps6, Mtrfr, Mtus2, Mup5, Myo18a, Nbas, Nbeal2, Nccrp1, Ndufaf8, Neb, Nherf2, Nr1h4, Nrxn1, Nthl1, Ntn1, Nuak1, Nudt15, Nudt7, Nup210, Odad2, Ogfod1, Or4k44, Ovch2, Pak4, Parvb, Parvg, Pcdhb20, Pcdhb21, Pcdhb22, Pde1c, Pde7b, Pdlim1, Pigs, Pik3cg, Plcd3, Pld1, Pld4, Plekha4, Plekha7, Plscr1, Ppp1r12b, Ppp1r13l, Ppp1r16b, Ppp2r3a, Prkci, Prpf19, Prpf40b, Ptprm (PMID 32905848)
- Pum3, Pxmp4, Ranbp17, Rex2l3, Rhbdf1, Rmdn2, Rpl36al2, Rrm2, RT1-Bb, RT1-DOb, Samd4a, Satb2, Scfd2, Scn5a, Scoc, Sema5a, Senp6, Serhl2, Serpina9, Sgsm1, Sh2d4b, Shd, Slc38a10, Slc44a3, Slc52a3, Slc5a7, Slc7a10, Smim23, Smim31, Smpd1, Snrnp25, Snrnp70, Snx16, Spns3, Spty2d1, Srcin1, St8sia2, Tbc1d8b, Tc2n, Tedc1, Tenm3, Tenm4, Tepsin, Tgfa, Timd2, Tkt, Tmc1, Tmem109, Tmem52b, Tmlhe, Tmpo, Tnfaip8l3, Trat1, Trdn, Trub1, Tsen54, U2af2, Ubap2, Ube2s, Unc119, Uso1, Uvrag, Vcl, Vom1r47, Vom1r50, Vom2r37, Vom2r60, Vps13a, Washc2c, Wfs1, Xkr6, Xpc, Zbtb7c, Zfp385b (PMID 32905848)

JP8 aviation fuel results in increased expression of protein:
- Adamts1, Adh7, Arc, Areg, Atf3, Atp1a2, Bcl2a1, Bhlhe40, Btg2, C1s, Cbr1, Ccl17, Ccl20, Ccl3, Ccn1, Cd14, Cd48, Cd53, Cd93, Cdkn1a, Cebpb, Cebpd, Cnn1, Cpa3, Ctse, Cxcl1, Cxcl2, Cyp1b1, Dab2, Ddit3, Dio2, Dnase2b, Dusp1, Dusp5, Egr4, Enpep, Enpp2, Enpp3, Epb41l3, Fbn1, Fcgr2b, Fcgr2a, Fgl2, Fosl1, Gap43, Gch1, Gng11, Grem1, Hbb-b1, Hbegf, Hes1, Hhex, Homer1, Hs3st1, Igf1, Jun, Junb, Kdr, Lpar1, Lpl, Lum, Maob, Mat2a, Mcpt1, Milr1, Mme, Ms4a2, Mt1a, Myc, Myh11, Nfil3, Nptx1, Nr4a1, Nr4a2, Nr4a3, Olfm1, Pde3b, Plaur, Plp1, Plpp1, Plscr1, Plvap, Prkar2b, Ptgs2, Rgs2, Rgs5, Rhob, Runx1, Serpine1, Siah2, Slc16a3, Slc16a7, Slc5a3, Slfn3, Sparcl1, Tfpi, Timp1, Vegfc, Vldlr, Xcl1, Zfp36 (PMID 17337753)
- Eef2, Ezr, Gdi2, Hspa8, Ldhb, Pc, Sult1d1, Tpm2 (PMID 10768784)
- Gapdh, Hmox1, Hsf1, Nfkbia (PMID 16323059)
- Cat, Icam1, Vcam1 (PMID 17395016)
- Ccl2, Il1b, Il6 (PMID 15251112)
- Cyp2e1, Snca (PMID 15618438)
- Il1a, Nos2 (PMID 11509030)
- Lcn2 (PMID 20233090)
- Tac1 (PMID 17574719)

JP8 aviation fuel results in decreased expression of protein:
- Acp3, Ap2s1, Ap3m2, Aqp9, Araf, Ascl2, Atp5f1d, Atp6ap1, B3galt4, Bckdha, Bnip3l, Bsg, Camkk1, Capn1, Cdc25b, Cltb, Cspg4, Cth, Ctsd, Cyp11a1, Cyp3a9, Deaf1, Dkk3, Dnase1l3, Dnase2, Eef2k, Eif2b3, Eif2b5, Erbb2, Fat2, Fbxl20, Fdft1, Gale, Gjb5, Gnai1, Gpx4, Hdgf, Hk1, Hmgcr, Homer2, Ip6k1, Itpr3, Ivl, Klf5, Lonp1, Lsr, Ltb4r, Madd, Map2k2, Map2k5, Map3k1, Mark2, Mif, Mvd, Mvk, Nme1, Nr1d1, Nr2f6, Nrdc, Ocm, Oplah, Pcyt2, Pdzk1ip1, Pkm, Por, Prom2, Psap, Psmb6, Ptgr1, Ptpn21, Rab3d, Rbp2, Retsat, Rps10, Ryk, Slc11a2, Slc25a27, Slc35e4, Slc37a4, Slc6a8, Slco3a1, Slpi, Smpd3, Sptbn2, Sts, Tdg, Tgm1, Tpi1, Txnip, Txnrd1, Tyro3, Wnt4 (PMID 17337753)
- Anxa6, Calb1, Ca2, Eno1, Hmgb1, Inmt, Pgk1, Sod1, Tpm4 (PMID 10768784)
- Sod2 (PMID 17395016)

JP8 aviation fuel affects the expression of mRNA:
- Adm, Aqp3, Areg, Ccl2, Ccl20, Ccl3, Ccl4, Ccnl1, Cebpb, Crem, Cxcl1, Cxcl2, Cyp1b1, Hbegf, Dusp6, Egr1, Errfi1, Fosl1, Fst, Gbp2, Il10, Il1a, Il1b, Il6, Junb, Mt3, Nr4a3, Odc1, Plaur, Pmepa1, PRG1, Ptgs2, Pvr, Rela, Rgs1, S100a9, Serpinb2, Sod2, Tgm1, Timp1, Tnf, Xcl1 (PMID 17085751)
- Agtr1a, C4b, Camk2g, Capns1, Chrna9, Drd3, Fez2, Grm6, Icam1, Igf1, Map2, Or1e35b, Ppp1r3b, Psen2, Ptgfr, Rab28, Serpine2, Smarcb1, Snap23, Socs2, Stx12, Stx2, Stx7, Sult2a1, Taf9b, Vim (PMID 15182950)
- Atp2b2, Cyp3a23-3a1, Gip, Gstm2, Serpina1, Slc6a11, Ubb (PMID 12539871)

JP8 aviation fuel results in decreased expression of mRNA:
- Acsl1, Adgrl2, Ankrd1, Aqp4, Atp5if1, Atp7a, Calcrl, Cd86, Cnr1, Col1a1, Cox4i1, Cox5b, Cox8b, Cpa3, Ddit3, Dnph1, Dync2h1, Efemp1, Egr1, Fabp3, Fabp4, Fdft1, Hgf, Hspa13, Hspb1, Hspd1, Itpr1, Map2, Met, Mpc1, Myl4, Ndufa5, Nox4, Nppa, Npr3, Nr4a1, Pc, Pde7a, Pggt1b, PLM, Ppib, Prkar2b, Prkg2, Rbp4, Rock1, Slc12a2, Slc30a1, Socs3, Park7, Thrsp, Tnni3, Tnnt2, Ucp1 (PMID 15618438)

JP8 aviation fuel results in increased expression of mRNA:
- Acat1, Acta2, Apob, Aqp1, Arl3, Atp5f1d, Atp6v0a1, Cox7a1, Cyp2c13, Cyp2e1, Fdps, Gsta1, Hmgb1, Hmgcs1, Inha, Insig1, Ldhb, Marcks, Myh7, Notch2, Pfkfb1, Ptms, S100a9, Sncg, Sord, Tcp1, Tle5, Tnxa-ps1 (PMID 15618438)
- Ccl11, Ccl2, Ccl3, Ccl4, Cxcl1, Cxcl2, Il1b, Il6 (PMID 15251112)
- CXCL8, Tnf (PMID 16690985)

JP8 aviation fuel affects the metabolism of protein:
- Aldh1l1, Lmna (PMID 10892725)

JP8 aviation fuel results in increased activity of protein:
- Casp3 (PMID 11222085)

JP8 aviation fuel results in increased ADP-ribosylation of protein:
- Parp1 (PMID 16690985)

Interactions in context:
- Acetylcysteine inhibits the reaction [JP8 aviation fuel results in increased activity of CASP3 protein] (PMID 11969376)
- Glutathione inhibits the reaction [JP8 aviation fuel results in increased activity of CASP3 protein] (PMID 11969376)
- JP8 aviation fuel results in increased phosphorylation of and results in increased degradation of NFKBIA protein (PMID 16690985, 17395016)
- JP8 aviation fuel results in increased expression of and results in increased activity of PARP1 protein (PMID 17395016)
- JP8 aviation fuel results in increased activity of and affects the localization of RELA protein (PMID 16690985)
- SR 140333 inhibits the reaction [JP8 aviation fuel results in increased expression of TAC1 protein] (PMID 17574719)

Effects on cell and tissue processes:
- JP8 aviation fuel results in increased cellular response to xenobiotic stimulus, in Skin (PMID 15251112)
- JP8 aviation fuel results in increased positive regulation of cytokine production involved in inflammatory response, in Skin (PMID 15251112)
- JP8 aviation fuel affects regulation of DNA methylation, in Spermatozoa, Chromosomes, Mammalian (PMID 32905848)
